Organism: Pseudomonas aeruginosa PAO1
Location: Cytoplasmic
Specific function: NAD+ binding, protein-malonyllysine demalonylase activity, protein-succinyllysine desuccinylase activity

Protein: probable cobalamin biosynthetic protein (PA1125); also called cobB